MNXR174027: 1-alkenylglycerophosphoethanolamine O-acyltransferase

Reaction: ACYL-COA (MNXM491059) + lysophosphatidylethanolamine P-20:0 (MNXM730296) = Alkyl-enyl-acyl-gly-P-EtOH-amines (MNXM491192) + CoA (MNXM727276)
Not balanced or not checked.
Compounds:
- ACYL-COA (MNXM491059; seedM:cpd22234), C22H31N7O17P3S*, charge -4, SMILES [*]C(=O)SCCNC(=O)CCNC(=O)[C@H](O)C(C)(C)COP(=O)([O-])OP(=O)([O-])OC[C@H]1O[C@@H](N2C=NC3=C(N)N=CN=C32)[C@H](O)[C@@H]1OP(=O)([O-])[O-]
- lysophosphatidylethanolamine P-20:0 (MNXM730296; chebi:138551), C7H15NO6P*, charge 0, SMILES [*]/C=C/OC[C@@H](O)COP(=O)(O)OCCN
- Alkyl-enyl-acyl-gly-P-EtOH-amines (MNXM491192; seedM:cpd22342), C8H14NO7P*2, charge 0, SMILES [*]/C=C/OC[C@H](COP(=O)([O-])OCC[NH3+])OC([*])=O
- CoA (MNXM727276; chebi:57287), C21H32N7O16P3S, charge -4, SMILES CC(C)(COP(=O)([O-])OP(=O)([O-])OC[C@H]1O[C@@H](N2C=NC3=C2N=CN=C3N)[C@H](O)[C@@H]1OP(=O)([O-])[O-])[C@@H](O)C(=O)NCCC(=O)NCCS
EC numbers: 2.3.1.121 (1-alkenylglycerophosphoethanolamine O-acyltransferase)

The same reaction in each source database:
- ModelSEED rxn17452 (1-alkenylglycerophosphoethanolamine O-acyltransferase; 2.3.1.121-RXN.c; acyl-CoA:1-alkenylglycerophosphoethanolamine O-acyltransferase): 1-Alkenylglycerophosphoethanolamines + ACYL-COA = CoA + Alkyl-enyl-acyl-gly-P-EtOH-amines
